Proteasome Inhibitors
Mus musculus, Comparative Toxicogenomics Database, MeSH D061988

Interactions in context:
- Proteasome Inhibitors inhibits the reaction [Lipopolysaccharides results in increased expression of NOS2 mRNA] (PMID 23542513)
